MRPL36 (SGD:S000000326)
GO-CAM causal activity model. Organism: Saccharomyces cerevisiae S288C.

Annotated activities:
- MRPL36 acts in mitochondrial translation [mutant phenotype: PMID 19339279]
- MRPL36 has structural constituent of ribosome [direct assay: PMID 12392552]
Other statements:
- MRPL36 (located in mitochondrion) [high throughput direct assay: PMID 16823961]
- MRPL36 (part of mitochondrial large ribosomal subunit) [direct assay: PMID 12392552]